A human disease entry

Genes
LARS2 (leucyl-tRNA synthetase 2, mitochondrial)

This disease is Hydrops, lactic acidosis, and sideroblastic anemia.
KEGG disease H02841
Category: Inherited metabolic disorder

Hydrops, lactic acidosis, and sideroblastic anemia (HLASA) is a severe multisystem metabolic disorder caused by mutations in LARS2. LARS2 encodes mitochondrial leucyl-tRNA synthetase, which is responsible for the ATP-dependent conjugation of leucine to its cognate tRNA.

Classification
Human diseases in ICD-11 classification > 05 Endocrine, nutritional or metabolic diseases > Metabolic disorders > Inborn errors of metabolism > 5C53  Inborn errors of energy metabolism

Cross-references
ICD-11: 5C53.Y
OMIM: 617021

References
Riley LG et al. The expanding LARS2 phenotypic spectrum: HLASA, Perrault syndrome with leukodystrophy, and mitochondrial myopathy. Hum Mutat 41:1425-1434 (2020) doi:10.1002/humu.24050
Riley LG et al. LARS2 Variants Associated with Hydrops, Lactic Acidosis, Sideroblastic Anemia, and Multisystem Failure. JIMD Rep 28:49-57 (2016) doi:10.1007/8904_2015_515
